Enzyme class EC 1.13.1.-: Oxidoreductases > Acting on single donors with incorporation of molecular oxygen (oxygenases). The oxygen incorporated need not be derived from O2 > With NADH or NADPH as one donor

Members:

- EC 1.13.1.1: Transferred entry: 1.13.11.1 (catechol 1,2-dioxygenase)
- EC 1.13.1.2: Transferred entry: 1.13.11.2 (catechol 2,3-dioxygenase)
- EC 1.13.1.3: Transferred entry: 1.13.11.3 (protocatechuate 3,4-dioxygenase)
- EC 1.13.1.4: Transferred entry: 1.13.11.4 (gentisate 1,2-dioxygenase)
- EC 1.13.1.5: Transferred entry: 1.13.11.5 (homogentisate 1,2-dioxygenase)
- EC 1.13.1.6: Transferred entry: 1.13.11.6 (3-hydroxyanthranilate 3,4-dioxygenase)
- EC 1.13.1.7: Deleted entry
- EC 1.13.1.8: Transferred entry: 1.13.11.8 (protocatechuate 4,5-dioxygenase)
- EC 1.13.1.9: Transferred entry: 1.13.11.9 (2,5-dihydroxypyridine 5,6-dioxygenase)
- EC 1.13.1.10: Transferred entry: 1.13.11.10 (7,8-dihydroxykynurenate 8,8a-dioxygenase)
- EC 1.13.1.11: Transferred entry: 1.13.99.1 (inositol oxygenase)
- EC 1.13.1.12: Transferred entry: 1.13.11.11 (tryptophan 2,3-dioxygenase)
- EC 1.13.1.13: Transferred entry: 1.13.11.12 (linoleate 13S-lipoxygenase)
